# 3-Hydroxy-5-methylhex-4-enoyl-CoA
KEGG compound C16469

[Properties]
  Formula: C28H46N7O18P3S
  Exact mass: 893.1833
  Mol weight: 893.69

[Reactions]
  (2E)-5-Methylhexa-2,4-dienoyl-CoA + H2O <=> 3-Hydroxy-5-methylhex-4-enoyl-CoA (R08093, EC 4.2.1.17)
  3-Hydroxy-5-methylhex-4-enoyl-CoA + NAD+ <=> 5-Methyl-3-oxo-4-hexenoyl-CoA + NADH + H+ (R08094, EC 1.1.1.35)

[Pathways]
  Pinene, camphor and geraniol degradation (map00907)
  Microbial metabolism in diverse environments (map01120)

[Cross-references]
  PubChem: 47205765
  ChEBI: 80512
  J-GLOBAL: J2.802.634J
